Decrease of synaptogenesis
Key event 385, AOP-Wiki

Level of organisation: Cellular
Cell type: neuron
Component: process synapse assembly (GO:0007416), object synapse (GO:0045202), action decreased
Upstream events: Increase, Cell injury/death; Aberrant, Dendritic morphology; Reduced, Presynaptic release of glutamate; Decrease of GABAergic interneurons; Reduced levels of BDNF
Downstream events: Decrease of neuronal network function; Decrease, neural network maturation
Taxa (evidence): human (high), rat (high), mouse (high)
Life stages: During brain development (high)
Sex: Mixed (high)

Part of:
- Chronic binding of antagonist to N-methyl-D-aspartate receptors (NMDARs) during brain development induces impairment of learning and memory abilities (AOP 13, as key event)
- Inhibition of Na+/I- symporter (NIS) leads to learning and memory impairment (AOP 54, as key event)
- Retinoic acid receptor antagonism during neurodevelopment leading to impaired learning and memory (AOP 533, as key event)
- Decreased thyroid hormone levels in the brain regulated via transport, metabolism and TR activation leading to decreased cognition and motor function (AOP 610, as key event)

How it works:
Biological state: Synaptogenesis is a multi-step process that is crucial for brain development and involves the formation of synapses. It follows axonal migration, at which stage presynaptic and postsynaptic differentiation occurs (Garner et al., 2002). "Synaptic assembly" that refers to the gathering of the appropriate components and "synaptic formation" that is defined by the mechanisms involved in recruitment of molecules required for differentiation, stabilization and maturation of synapse, are the main phases that characterise synaptogenesis (Colón-Ramos, 2009). Elimination is a physiological step involved in synaptogenesis regarding the synapses that fail to get stabilised and mature.
The first step is the recognition and the establishment of contact between an axon and a dendritic spine in which pre- and postsynaptic neurons play important role. The presynaptic differentiation occurs followed by excretion of neurotransmitters that bind to appropriate receptors located on the target spine. However, a postsynaptic neuron does not passively receive guidance from a presynaptic axon but are the same dendritic filopodia that gradually are transformed into spines that select and engage their presynaptic neurons. The transformation of dendritic filopodia into dendritic spines that involves the expression of the whole postsynaptic machinery such as postsynaptic density (PSD), receptor subunits, scaffolding proteins and actin cytoskeleton, is the first step to give nascent synapses. However, to become functional and mature these synapses need an important number of cell-cell interactions, including stimulation from glutamatergic synapses as well as the influence of neurotrophic factors (Munno and Syed, 2003).
However, all this is true for glutamatergic synapses because GABAergic synapses do not appear in dendritic spines, but rather form on dendritic shafts, nerve cell somata and axon initial segments. These inhibitory synapses besides their distinct location are also structurally different compared to excitatory synapses (reviewed in Gatto and Broadie, 2010).
Biological compartments: Synaptogenesis is spatially and temporally strictly controlled process. It does not happen in a uniform way in all brain regions and there important differences between the times of appearance of the main two types of synapses (reviewed in Erecinska et al., 2004). For example, in rat hippocampus excitatory synapses are well established or fully mature within the two first postnatal weeks, whereas inhibitory synapses cannot be found prior to PND 18, after which it increases steadily to reach adult levels at PND 28. In addition, in rat neostriatal neurons the excitatory responses to both cortical and thalamic stimuli can be observed by PND 6, but the long-lasting hyperpolarization and late depolarization is never seen before PND 12.
Structural remodelling of synapses and formation of new synaptic contacts has been postulated as a possible mechanism underlying the late phase of long-term potentiation (LTP), a form of plasticity which is involved in learning and memory. LTP induction results in a sequence of morphological changes consisting of a transient remodelling of the postsynaptic membrane followed by a marked increase in the proportion of axon terminals contacting two or more dendritic spines. Three-dimensional reconstruction revealed that these spines arose from the same dendrite. As pharmacological blockade of LTP prevented these morphological changes, it is suggested that LTP is associated with the formation of new, mature and probably functional synapses contacting the same presynaptic terminal and thereby duplicating activated synapses (Erik et al., 2006).
In human, synaptogenesis does not happen at the same time in all brain regions, as the prefrontal cortex lags behind in terms of synapse formation compared to the auditory and visual cortices. In contrast, synaptogenesis appears to proceed concurrently in different brain areas for rhesus monkey (Erecinska et al., 2004).
General role in biology: The period of rapid synaptogenesis or the so-called brain growth spurt is considered one of the most important processes that take place during brain development (Garner et al., 2002). This process is crucial not only in neurodevelopment but also plays a vital role in synaptic plasticity, learning and memory and adaptation throughout life. Without this process no complex brain network can be established as synapse is the fundamental unit of connectivity and communication between neurons (Tau and Peterson, 2010). Cell adhesion represents the most direct way of coordinating synaptic connectivity in the brain. Recent evidence highlights the importance of a trans-synaptic interaction between postsynaptic neuroligins and presynaptic neurexins. These transmembrane molecules bind each other extracellularly to promote adhesion between dendrites and axons, facilitating synapse establishment (Dean and Dresbach, 2006). Furthermore, the number of excitatory versus inhibitory synapses created at single neuron dictates neuronal excitability and function (Schummers et al., 2002).

How it is measured or detected:
Methods that have been previously reviewed and approved by a recognized authority should be included in the Overview section above. All other methods, including those well established in the published literature, should be described here. Consider the following criteria when describing each method: 1. Is the assay fit for purpose? 2. Is the assay directly or indirectly (i.e. a surrogate) related to a key event relevant to the final adverse effect in question? 3. Is the assay repeatable? 4. Is the assay reproducible?
There is no OECD advised method for measuring synaptogenesis.
Anatomical methods can be used to structurally estimate the number of excitatory or inhibitory synapses. Immunostaining can be employed with specific antibodies that recognize vesicular glutamate transporters (VGLUTs) and the postsynaptic density protein-95 kDa (PSD-95) that are characteristic of excitatory synapses, while inhibitory synapses are identified by the presence of the vesicular GABA (VGAT) and vesicular inhibitory amino acid (VIAAT) transporters and the postsynaptic adaptor protein gephryin (Gatto and Broadie, 2010). There are commercial available synaptogenesis assay kits that rely on the immunostaining of cells with MAP-2, PSD-95 and synaptophysin. Some other presynaptic (Bassoon) and postsynaptic (ProSAP1/Shank2) markers have been suggested and showed to correlate well with the ultrastructural studies in cultured hippocampus primary cells (Grabrucker et al., 2009). Electron microscopy can also be applied to assess the prevalence of excitatory and inhibitory synapses amongst convergent contacts (Megias et al., 2001). Recently, a high content image analysis based on RNAi screening protocols has been suggested as a useful tool to create imaging algorithm for use in both in vitro and in vivo synaptic punctae analysis (Nieland et al., 2014).

Taxonomic applicability:
The mechanisms governing synapse formation is considered conserved among both vertebrates and invertebrates (Munno and Syed, 2003). Invertebrates have served as simple animal models to study synapse formation. Indeed, Colón-Ramos (2009) has recently reviewed the early developmental events that take place in the process of synaptogenesis pointing out the importance of this process in neural network formation and function. The experimental evaluation of synaptogenesis has been performed using invertebrates and in particular C. elegans and Drosophila as well as vertebrates (Colón-Ramos, 2009).
This vulnerable period of synaptogenesis appears to happen in different developmental stages across species. For example, in rodents primarily synaptogenesis occurs during the first two weeks after birth (Bai et al., 2013). For rhesus monkeys, this period ranges from approximately 115-day gestation up to PND 60 (Bai et al., 2013). In humans, it starts from the third trimester of pregnancy and continues 2-3 years following birth (Bai et al., 2013).

References:
Bai X, Twaroski D, Bosnjak ZJ. (2013) Modeling anesthetic developmental neurotoxicity using human stem cells. Semin Cardiothorac Vasc Anesth. 17: 276-287.
Colón -Ramos DA. (2009) Synapse formation in developing neural circuits. Curr Top Devel Biol. 87: 53-79.
Dean C, Dresbach T. (2006) Neuroligins and neurexins: linking cell adhesion, synapse formation and cognitive function. Trends Neurosci. 29:21-29.
Erecinska M, Cherian S, Silver IA. (2004) Energy metabolism in mammalian brain during development. Prog Neurobiol. 73: 397-445.
Erik I. Charyc, Barbara F. Akum, Joshua S. Goldber, Rebecka J. Jörnsten, Christopher Rongo, James Q. Zheng and Bonnie L. Firestein. Activity-Independent Regulation of Dendrite Patterning by Postsynaptic Density Protein PSD-95. Journal of Neuroscience 2006, 26(40): 10164-10176.
Garner CC, Zhai RC, Gundelfinger ED, Ziv NE. (2002) Molecular mechanisms of CNS synaptogenesis. Cell Press 25: 243-250.
Gatto CL, Broadie K. (2010) Genetic controls balancing excitatory and inhibitory synaptogenesis in neurodevelopmental disorder models. Front Syn Neurosci. 2: 4.
Grabrucker A, Vaida B, Bockmann J, Boeckers TM. (2009) Synaptogenesis of hippocampal neurons in primary cell culture. Cell Tissue Res. 338: 333-341.
Megias M, Emri Z, Freund TF, Gulyas AI. (2001) Total number and distribution of inhibitory and excitatory synapses on hippocampal CA1 pyramidal cells. Neuroscience 102: 527-540.
Munno DW, Syed NI. (2003) Synaptogenesis in the CNS: an odyssey from wiring together to firing together. J Physiol. 552: 1-11.
Nieland TJF, Logan DJ, Saulnier J, Lam D, Johnson C, et al. (2014) High Content Image Analysis Identifies Novel Regulators of Synaptogenesis in a High-Throughput RNAi Screen of Primary Neurons. PLoS ONE. 9: e91744.
Schummers J, Mariño J, Sur M. (2002) Synaptic integration by V1 neurons depends on location within the orientation map. Neuron. 36: 969-978.
Tau GZ, Peterson BS. (2010) Normal Development of Brain Circuits. Neuropsychopharmacology 35: 147-168.